# Etelcalcetide (USAN/INN)
KEGG drug D10676
Also called: Velcalcetide

[Properties]
* Formula: C38H73N21O10S2
* Exact mass: 1047.5291
* Mol weight: 1048.26

[Efficacy]
* Antihyperparathyroidism, Calcium-sensing receptor agonist

[Targets]
* CASR

[Pathways of the targets]
* NOD-like receptor signaling pathway (hsa04621)
* Parathyroid hormone synthesis, secretion and action (hsa04928)

[Classification]
* Anatomical Therapeutic Chemical (ATC) classification > H SYSTEMIC HORMONAL PREPARATIONS, EXCL. SEX HORMONES AND INSULINS > H05 CALCIUM HOMEOSTASIS > H05B ANTI-PARATHYROID AGENTS > H05BX Other anti-parathyroid agents > H05BX04 Etelcalcetide
* Target-based classification of drugs > G Protein-coupled receptors > Metabotropic glutamate receptor family > Calcium-sensing > CASR

[Comment]
* Treatment of secondary hyperparathyroidism associated with chronic kidney disease
* ATC code: H05BX04
* Chemical structure group: DG01856
* Product (DG01856): D10677<JP/US>

[Cross-references]
* CAS: 1262780-97-1
* PubChem: 254741637
